D-alanyl-D-alanine carboxypeptidase dacC (dacC, PA3999); also called DD-carboxypeptidase, DD-peptidase, Penicillin-binding protein 6, PBP-6

Organism: Pseudomonas aeruginosa PAO1
Location: Cell inner membrane; Peripheral membrane protein.
General function: Involved in carboxypeptidase activity
Specific function: Removes C-terminal D-alanyl residues from sugar-peptide cell wall precursors

Reactions
Water + three disacharide linked murein units (pentapeptide crosslinked tetrapeptide (A2pm->D-ala) tetrapeptide corsslinked tetrapeptide (A2pm->D-ala)) (middle of chain) => D-Alanine + three disacharide linked murein units (tetrapeptide crosslinked tetrapeptide (A2pm->D-ala) & tetrapeptide corsslinked tetrapeptide (A2pm->D-ala)) (middle of chain)
Water + two disacharide linked murein units, pentapeptide crosslinked tetrapeptide (A2pm->D-ala) (middle of chain) => D-Alanine + two disacharide linked murein units, tetrapeptide corsslinked tetrapeptide (A2pm->D-ala) (middle of chain)
Water + two linked disacharide pentapeptide and tetrapeptide murein units (uncrosslinked, middle of chain) => D-Alanine + two linked disacharide tetrapeptide murein units (uncrosslinked, middle of chain)
Water + two linked disacharide pentapeptide and tripeptide murein units (uncrosslinked, middle of chain) => D-Alanine + two linked disacharide tetrapeptide and tripeptide murein units (uncrosslinked, middle of chain)
Water + two linked disacharide pentapeptide murein units (uncrosslinked, middle of chain) => D-Alanine + two linked disacharide pentapeptide and tetrapeptide murein units (uncrosslinked, middle of chain)

Metabolites
D-Alanine; Water

Gene Ontology
Function: carboxypeptidase activity; catalytic activity; exopeptidase activity; hydrolase activity; peptidase activity; peptidase activity, acting on L-amino acid peptides; serine-type carboxypeptidase activity; serine-type D-Ala-D-Ala carboxypeptidase activity
Process: macromolecule metabolic process; metabolic process; protein metabolic process; proteolysis